VPS29: innate immunity interactions
Curated in InnateDB. Organism: Homo sapiens.

ELANE interacts with VPS29 (physical association). two hybrid, PMID 19506020